Reaction: 1,2-Diacyl-sn-glycerol(18:1(9Z)/16:2(9Z,12Z)) + Digalactosyl-diacylglycerol(20:5(5Z,8Z,11Z,14Z,17Z)/16:3(6Z,9Z,12Z)) = 1,2-Diacyl-3-O-galactosyl-sn-glycerol(18:1(9Z)/16:2(9Z,12Z)) + 1,2-Diacyl-3-O-galactosyl-sn-glycerol(20:5(5Z,8Z,11Z,14Z,17Z)/16:3(6Z,9Z,12Z))
Not balanced or not checked.
Compounds:
- 1,2-Diacyl-sn-glycerol(18:1(9Z)/16:2(9Z,12Z)) (MNXM1091542; biggM:12dgr1819Z162n4)
- Digalactosyl-diacylglycerol(20:5(5Z,8Z,11Z,14Z,17Z)/16:3(6Z,9Z,12Z)) (MNXM1092847; biggM:dgdg205n3163n4)
- 1,2-Diacyl-3-O-galactosyl-sn-glycerol(18:1(9Z)/16:2(9Z,12Z)) (MNXM1093374; biggM:mgdg1819Z162n4)
- 1,2-Diacyl-3-O-galactosyl-sn-glycerol(20:5(5Z,8Z,11Z,14Z,17Z)/16:3(6Z,9Z,12Z)) (MNXM1093380; biggM:mgdg205n3163n4)

The same reaction in each source database:
- BiGG: Digalactosyl-diacylglycerol(20:5(5Z,8Z,11Z,14Z,17Z)/16:3(6Z,9Z,12Z)) + 1,2-Diacyl-sn-glycerol(18:1(9Z)/16:2(9Z,12Z)) = 1,2-Diacyl-3-O-galactosyl-sn-glycerol(18:1(9Z)/16:2(9Z,12Z)) + 1,2-Diacyl-3-O-galactosyl-sn-glycerol(20:5(5Z,8Z,11Z,14Z,17Z)/16:3(6Z,9Z,12Z))

Names: Galactolipid galactosyltransferase(20:5(5Z,8Z,11Z,14Z,17Z)/16:3(6Z,9Z,12Z))

Source identifiers: BiGG GGGT_EPA_HDTE_11_h
MetaNetX MNXR157609
